Organism: Buchnera aphidicola subsp. Baizongia pistaciae (strain Bp)

Sub-pathway: pyridoxine 5'-phosphate from D-erythrose 4-phosphate
Step 3 of 5: Phosphoserine aminotransferase, gene serC (bbp_289), UniProt P59492, EC 2.6.1.52
  O-phospho-L-serine + 2-oxoglutarate = 3-phosphooxypyruvate + L-glutamate [RHEA:14329]
  4-(phosphooxy)-L-threonine + 2-oxoglutarate = (R)-3-hydroxy-2-oxo-4-phosphooxybutanoate + L-glutamate [RHEA:16573]
  Cofactors: pyridoxal 5'-phosphate
  Location: Cytoplasm
  Function: Catalyzes the reversible conversion of 3-phosphohydroxypyruvate to phosphoserine and of 3-hydroxy-2-oxo-4-phosphonooxybutanoate to phosphohydroxythreonine.
  Evidence for the pathway: by sequence model

Pathway: pyridoxine 5'-phosphate biosynthesis (cofactor biosynthesis) in Buchnera aphidicola subsp. Baizongia pistaciae (strain Bp).
